Compound: Galactosyl-1-alkyl-2-acylglycerol
KEGG compound C20859
Also called: Galactosyl-2-acyl-1-alkyl-sn-glycerol; 1-O-Alkyl-2-O-acyl-3-beta-galactosyl-sn-glycerol

Properties
- Formula: C10H16O9R2

Reactions
- 1-Alkyl-2-acylglycerol + UDP-alpha-D-galactose <=> Galactosyl-1-alkyl-2-acylglycerol + UDP (R10804, EC 2.4.1.47)
- 3'-Phosphoadenylyl sulfate + Galactosyl-1-alkyl-2-acylglycerol <=> Adenosine 3',5'-bisphosphate + Seminolipid (R10805, EC 2.8.2.11)

Pathways
- Ether lipid metabolism (map00565)
- Metabolic pathways (map01100)

Modules
- Sulfoglycolipids biosynthesis, ceramide/1-alkyl-2-acylglycerol => sulfatide/seminolipid (M00067)

Classification
- Lipids > GL  Glycerolipids > GL05 Glycosyldiradylglycerols > GL0502 Glycosylalkylacylglycerols

Cross-references
- PubChem: 254741325
